MNXR168640: reaction in the MetaNetX namespace

Reaction: eicosanoyl-CoA (MNXM1103962) + sphing-4-enine (MNXM1364421) = H(+) (MNXM1) + N-eicosanoyl-sphing-4-enine (MNXM46114) + CoA (MNXM727276)
Mass and charge balanced.
Compounds:
- eicosanoyl-CoA (MNXM1103962; chebi:57380), C41H70N7O17P3S, charge -4, SMILES CCCCCCCCCCCCCCCCCCCC(=O)SCCNC(=O)CCNC(=O)[C@H](O)C(C)(C)COP(=O)([O-])OP(=O)([O-])OC[C@H]1O[C@@H](N2C=NC3=C2N=CN=C3N)[C@H](O)[C@@H]1OP(=O)([O-])[O-]
- sphing-4-enine (MNXM1364421; chebi:57756), C18H38NO2, charge 1, SMILES CCCCCCCCCCCCC/C=C/[C@@H](O)[C@@H]([NH3+])CO
- H(+) (MNXM1; mnx:PROTON), H, charge 1, SMILES [H+]
- N-eicosanoyl-sphing-4-enine (MNXM46114; chebi:72962), C38H75NO3, charge 0, SMILES CCCCCCCCCCCCC/C=C/[C@@H](O)[C@H](CO)NC(=O)CCCCCCCCCCCCCCCCCCC
- CoA (MNXM727276; chebi:57287), C21H32N7O16P3S, charge -4, SMILES CC(C)(COP(=O)([O-])OP(=O)([O-])OC[C@H]1O[C@@H](N2C=NC3=C2N=CN=C3N)[C@H](O)[C@@H]1OP(=O)([O-])[O-])[C@@H](O)C(=O)NCCC(=O)NCCS

The same reaction in each source database:
- Rhea 45284: eicosanoyl-CoA + sphing-4-enine = N-eicosanoyl-sphing-4-enine + CoA + H(+)
